Konduru2020 - Genome-scale metabolic reconstruction and in silico analysis of rice leaf blight pathogen, Xanthomonas oryzae (BioModels MODEL1912100001): Glycine, serine and threonine metabolism
Organism: Xanthomonas oryzae
15 reactions and 18 genes.

reaction | equation | compartment | EC | gene rule | PMID
L-serine deaminase | L-Serine => H+ + Ammonia + Pyruvate | cytosol or cell or cytosol | 4.3.1.17 | XOO1821 | -
Sarcosine oxidase | H2O + O2 + Sarcosine => Formaldehyde + Glycine + Hydrogen peroxide | cytosol or cell or cytosol | 1.5.3.1 | XOO3139 | -
Glycine C-acetyltransferase | Acetyl-CoA + Glycine <=> L-2-Amino-3-oxobutanoic acid + CoA | cytosol or cell or cytosol | 2.3.1.29 | XOO3691 | -
GLYDH | Glycine + Lipoamide => S-aminomethyldihydrolipoamide + CO2 + H+ | cytosol or cell or cytosol | 1.4.4.2 | XOO3547 | -
AMDHAT | S-aminomethyldihydrolipoamide + 5,6,7,8-Tetrahydrofolate <=> Lipoamide + 5,10-Methylenetetrahydrofolate + Ammonium | cytosol or cell or cytosol | 2.1.2.10 | XOO1794 | -
D amino acid oxidase | D-Alanine + H2O + O2 => Hydrogen peroxide + Ammonium + Pyruvate | cytosol or cell or cytosol | 1.4.3.3 | XOO0649 or XOO3140 | - Closed in the default model.
Glycerate kinase | ATP + (R)-Glycerate => 3-Phospho-D-glycerate + ADP + H+ | cytosol or cell or cytosol | 2.7.1.31 | XOO4620 | -
Phosphoglycerate dehydrogenase | 3-Phospho-D-glycerate + NAD+ <=> 3-Phosphohydroxypyruvate + H+ + NADH | cytosol or cell or cytosol | 1.1.1.95 | XOO2143 or XOO4585 | -
Homoserine kinase | ATP + L-Homoserine => ADP + H+ + O-Phospho-L-homoserine | cytosol or cell or cytosol | 2.7.1.39 | XOO2243 | -
Threonine synthase | H2O + O-Phospho-L-homoserine => Phosphate + L-Threonine | cytosol or cell or cytosol | 4.2.3.1 | XOO2247 | -
TAL_L | L-Threonine => Acetaldehyde + Glycine | cytosol or cell or cytosol | 4.1.2.5 | XOO4048 | -
SER_AL | L-Threonine => 2-Oxobutanoate + H+ + Ammonia | cytosol or cell or cytosol | 4.3.1.19 | XOO0228 | -
L-threonine dehydrogenase | NAD+ + L-Threonine => L-2-Amino-3-oxobutanoic acid + H+ + NADH | cytosol or cell or cytosol | 1.1.1.103 | XOO3684 | -
CDGGGSAT | CDP-2,3-digeranylgeranyl-sn-glycerol + L-Serine => CMP + 2,3-di-O-geranylgeranyl-sn-glyceroserine + 2 H+ | cytosol or cell or cytosol | 2.7.8.8 | XOO0811 or XOO2219 | -
O-Phospho-4-hydroxy-L-threonine:2-oxoglutarate aminotransferase | L-Glutamate + 2-Oxo-3-hydroxy-4-phosphobutanoate => 2-Oxoglutarate + O-Phospho-4-hydroxy-L-threonine | cytosol or cell or cytosol | 2.6.1.52 | XOO2388 | -

Genes: XOO1821, XOO3691, XOO3139, XOO4048, XOO0228, XOO0649, XOO3140, XOO3684, XOO2247, XOO2143, XOO4585, XOO4620, XOO2243, XOO0811, XOO2219, XOO3547, XOO1794, XOO2388